A drug

## Properties
Formula: C20H24N2O2. (C6H8O6)2
Exact mass: 676.2480
Mol weight: 676.66

## Efficacy
Smoking cessation adjunct

## Metabolism
Enzyme: CYP3A4
Transporter: ABCB1

## Class
Metabolizing enzyme substrate
DG01633  CYP3A/CYP3A4 substrate
DG02913  CYP3A4 substrate
Transporter substrate
DG01665  ABCB1 substrate

Name of this drug: Quinine ascorbate (USAN)
KEGG drug D05681
Also called: Quinine biascorbate

## Classification
Anatomical Therapeutic Chemical (ATC) classification > P ANTIPARASITIC PRODUCTS, INSECTICIDES AND REPELLENTS > P01 ANTIPROTOZOALS > P01B ANTIMALARIALS > P01BC Methanolquinolines > P01BC01 Quinine
Drug groups > Metabolizing enzyme substrate > DG01633  CYP3A/CYP3A4 substrate > DG02913  CYP3A4 substrate > DG01019  Quinine
Drug groups > Transporter substrate > DG01665  ABCB1 substrate > DG01019  Quinine
Antimicrobials > Antiparasitics > Antmalarials > Methanolquinoline
Drug metabolizing enzymes and transporters [br08309.html] > Drug metabolizing enzymes
Drug metabolizing enzymes and transporters [br08309.html] > Drug transporters

## Comment
Methanolquinoline
ATC code: P01BC01
Chemical structure group: DG01019
Product (DG01019): D02262<US>

## Cross-references
CAS: 146-40-7
PubChem: 47207342
LigandBox: D05681
